One subsystem of Escherichia coli str. B substr. BL21(DE3) (BioModels MODEL2408040002), a genome-scale metabolic model of Escherichia coli: 10 reactions and 11 genes.
The model assigns no subsystems; reactions are grouped by the KEGG pathway of their KEGG reaction, so a group may be only a fragment of its pathway.

- Glyceraldehyde 3-phosphate + H+ + Pyruvate -> CO2 + 1-deoxy-D-xylulose 5-phosphate in the cytosol. 1-deoxy-D-xylulose 5-phosphate synthase (EC 2.2.1.7), encoded by dxs [ECD_00368]. Rhea 12605, 12606; KEGG R05636; MetaNetX MNXR97831.
- 1-deoxy-D-xylulose 5-phosphate + H+ + NADPH -> 2-C-methyl-D-erythritol 4-phosphate + NADP+ in the cytosol. 1-deoxy-D-xylulose reductoisomerase (EC 1.1.1.267), encoded by dxr [ECD_00171]. Rhea 13717, 13718; KEGG R05688; MetaNetX MNXR97830.
- 2-C-methyl-D-erythritol 4-phosphate + CTP + H+ -> 4-(cytidine 5'-diphospho)-2-C-methyl-D-erythritol + Diphosphate in the cytosol. 2-C-methyl-D-erythritol 4-phosphate cytidylyltransferase (EC 2.7.7.60), encoded by ispD [ECD_02597]. Rhea 13429, 13430; KEGG R05633; MetaNetX MNXR96807.
- 4-(cytidine 5'-diphospho)-2-C-methyl-D-erythritol + ATP -> 2-phospho-4-(cytidine 5'-diphospho)-2-C-methyl-D-erythritol + ADP + H+ in the cytosol. 4-(cytidine 5'-diphospho)-2-C-methyl-D-erythritol kinase (EC 2.7.1.148), encoded by ispE [ECD_01183]. Rhea 18437, 18438; KEGG R05634; MetaNetX MNXR96558.
- 2-phospho-4-(cytidine 5'-diphospho)-2-C-methyl-D-erythritol -> 2-C-methyl-D-erythritol 2,4-cyclodiphosphate + CMP in the cytosol. 2-C-methyl-D-erythritol 2,4-cyclodiphosphate synthase (EC 4.6.1.12), encoded by ispF [ECD_02596]. Rhea 23864, 23865; KEGG R05637; MetaNetX MNXR101424.
- 2 Acetyl-CoA <-> Acetoacetyl-CoA + CoA in the cytosol. Acetyl-CoA C-acetyltransferase (EC 2.3.1.9), encoded by fadI [ECD_02266] or atoB [ECD_02151] or fadA [ECD_03736]. Rhea 21036, 21037; KEGG R00238; MetaNetX MNXR95194.
- Isopentenyl diphosphate <-> Dimethylallyl diphosphate in the cytosol. Isopentenyl-diphosphate D-isomerase (EC 5.3.3.2), encoded by idi [ECD_02721]. Rhea 23284, 23285; KEGG R01123; MetaNetX MNXR100796.
- Dimethylallyl diphosphate + Isopentenyl diphosphate -> Geranyl diphosphate + Diphosphate in the cytosol. Dimethylallyltranstransferase (EC 2.5.1.1), encoded by ispA [ECD_00369]. Rhea 22408, 22409; KEGG R01658; MetaNetX MNXR97512.
- Geranyl diphosphate + Isopentenyl diphosphate -> Farnesyl diphosphate + Diphosphate in the cytosol. Geranyltranstransferase (EC 2.5.1.10), encoded by ispA [ECD_00369]. Rhea 19361, 19362; KEGG R02003; MetaNetX MNXR99634.
- Farnesyl diphosphate + 5 Isopentenyl diphosphate -> All-trans-Octaprenyl diphosphate + 5 Diphosphate in the cytosol. Octaprenyl pyrophosphate synthase (EC 2.5.1.90), encoded by ispB [ECD_03052]. Rhea 27798, 27799; KEGG R09248; MetaNetX MNXR102153.

Genes: ispA, dxr, dxs, ispE, ispF, ispB, ispD, fadI, atoB, fadA, idi

Subsystem: Terpenoid backbone biosynthesis